mono-trans, poly-cis decaprenyl phosphate biosynthesis

Organisms with evidence: Saccharomyces cerevisiae, Arabidopsis thaliana, Homo sapiens, Escherichia coli str. K-12 substr. MG1655, Saccharolobus shibatae, Halobacterium salinarum NRC-1, Methanocaldococcus jannaschii, Hevea brasiliensis, Penicillium aethiopicum, Methanothermobacter marburgensis str. Marburg, Mentha x piperita, Capsicum annuum, Artemisia annua, Ips pini, Clarkia breweri, Aspergillus stellatus, Mycobacterium tuberculosis H37Rv
Source: MetaCyc
The source copy stores no step order; order and directions below are inferred from shared metabolites.

Identifier: PWY-6383
Pathway class: Lipid Anchor Biosynthesis; Polyprenyl Biosynthesis
Part of: superpathway of mycolyl-arabinogalactan-peptidoglycan complex biosynthesis
Expected taxonomic range: Mycobacteriaceae
Key reactions: E,Z-farnesyl diphosphate synthase

Reaction steps:
1. prenyl diphosphate <=> isopentenyl diphosphate (EC 5.3.3.2; IPPISOM-RXN)
   enzyme: IPP isomerase [Saccharomyces cerevisiae], encoded by IDI1 (YPL117C); located in cytoplasm
   enzyme: isopentenyl diphosphate isomerase [Arabidopsis thaliana], encoded by IPP2 (At3g02780), IPP1 (At5g16440)
   enzyme: isopentenyl-diphosphate delta-isomerase [Homo sapiens], encoded by IDI1 (Q13907); activated by Mg2+ (allosteric); located in peroxisome
   enzyme: isopentenyl-diphosphate Δ-isomerase [Escherichia coli], encoded by idi (b2889); cofactors: Zn2+, Mg2+; inhibited by bromohydrin of isopentenyl pyrophosphate, iodoacetamide; located in cytosol
   enzyme: isopentenyl-diphosphate delta-isomerase [Homo sapiens], encoded by IDI2 (Q9BXS1); located in peroxisome
   enzyme: isopentenyl-diphosphate δ-isomerase [Sulfolobus shibatae], encoded by fni (J5U23_00185); cofactors: Mg2+, FMN
   enzyme: isopentenyl pyrophosphate isomerase, gene not recorded
   enzyme: IPP isomerase [Halobacterium sp. NRC-1], encoded by idiA (A0A4D6GUU4)
   enzyme: IPP isomerase [Methanocaldococcus jannaschii], encoded by fni (MJ0862)
2. prenyl diphosphate + isopentenyl diphosphate => geranyl diphosphate + diphosphate (EC 2.5.1.1; GPPSYN-RXN)
   enzyme: dimethylallyltransferase [Saccharomyces cerevisiae], encoded by FPP1 (YJL167W); located in cytoplasm
   enzyme: dimethylallyltransferase [Homo sapiens], encoded by FDPS (P14324); cofactors: Mg2+
   enzyme: geranyl pyrophosphate synthase [Hevea brasiliensis], encoded by hbgg (Q94ID7)
   enzyme: geranyl diphosphate synthase [Penicillium aethiopicum], encoded by VrtD (D7PHZ5)
   enzyme: geranylpyrophosphate synthase [Arabidopsis thaliana], encoded by GPPS (At2g34630); located in chloroplast
   enzyme: dimethylallyltranstransferase [Methanothermobacter marburgensis], encoded by idsA (MTBMA_c05390); activated by Mn2+ (allosteric), Mg2+ (allosteric)
   enzyme: geranyl pyrophosphate synthase [Mentha x piperita], encoded by GPPS-lsu (Q9SBR3) + GPPS-ssu (Q9SBR4); inhibited by zoledronate (competitive), pamidronate, minodronate (competitive), alendronate, herbicide 14A, risedronate
   enzyme: geranyl diphosphate synthase, gene not recorded (protein GPPS.SSU + GPPS.LSU)
   enzyme: geranyl diphosphate synthase, gene not recorded (protein stellata-2,6,19-triene synthase); cofactors: Mg2+
   enzyme: geranyl pyrophosphate synthase [Capsicum annuum], encoded by GGPPS (P80042)
   enzyme: dimethylallyltransferase [Homo sapiens], encoded by GGPS1 (O95749)
   enzyme: dimethylallyltranstransferase [Artemisia annua], encoded by FPS1 (CTI12_AA043570)
   enzyme: dimethylallyltranstransferase [Arabidopsis thaliana], encoded by FPS1 (At5g47770)
   enzyme: geranyl diphosphate synthase [Escherichia coli], encoded by ispA (b0421); cofactors: Mg2+; inhibited by iodoacetamide; located in cytosol
   enzyme: geranyl diphosphate synthase [Ips pini], encoded by GPPS (Q58GE8)
   enzyme: geranyl diphosphate synthase [Clarkia breweri], encoded by GPPS.LSU, GPPS.SSU
   enzyme: geranyl diphosphate synthase [Aspergillus stellatus], encoded by Stl-SS
3. geranyl diphosphate + isopentenyl diphosphate => diphosphate + (2Z,6E)-farnesyl diphosphate (EC 2.5.1.68; 2.5.1.68-RXN)
   enzyme: E,Z-farnesyl diphosphate synthase [Mycobacterium tuberculosis], encoded by Rv1086; cofactors: Mg2+
   follows step 1
4. (2Z,6E)-farnesyl diphosphate + 7 isopentenyl diphosphate => mono-trans,octa-cis-decaprenyl diphosphate + 7 diphosphate (EC 2.5.1.86; RXN-11023)
   enzyme: trans,polycis-decaprenyl diphosphate synthase [Mycobacterium tuberculosis], encoded by uppS (Rv2361c); cofactors: Mg2+
   follows step 1
5. mono-trans,octa-cis-decaprenyl diphosphate + H2O => trans,octacis-decaprenyl phosphate + phosphate + H+ (EC 3.6.1.-; RXN-11027)
   enzyme: decaprenyl diphosphate phosphatase [Mycobacterium tuberculosis], encoded by uppP (Rv2136c)

Genes (25): IDI1, IPP2, idi, IDI2, fni, IPP1, idiA, FPP1, FDPS, hbgg, VrtD, GPPS, idsA, GPPS-lsu, GPPS-ssu, GGPPS, GGPS1, FPS1, ispA, GPPS.LSU, GPPS.SSU, Stl-SS, Rv1086, uppS, uppP
